A compound

Properties
* Formula: C8H16O2S2
* Exact mass: 208.0592
* Mol weight: 208.35

Reactions
* ATP + this compound <=> Dihydrolipoyl-AMP + Diphosphate (R12434)

Pathways
* Lipoic acid metabolism (map00785)
* Metabolic pathways (map01100)

Name of this compound: Dihydrolipoate
KEGG compound C02147
Also called: Dihydrolipoic acid; Dihydrothioctic acid

Cross-references
* CAS: 462-20-4
* PubChem: 5225
* ChEBI: 18047
* PDB-CCD: RED[PDBj]
* J-GLOBAL: J86.722E
